BioQ - Nocardiaceae
Nocardiaceae, RegPrecise 3

Biological process: Biotin biosynthesis
Effector: Biotin
Regulator family: TetR
Regulator type: Transcription factor
Regulation mode: repressor
Genomes: Rhodococcus sp. RHA1 (11 genes); Rhodococcus erythropolis PR4 (5 genes); Nocardia farcinica IFM 10152 (5 genes); Rhodococcus opacus B4 (14 genes)
Most common sites: ATTGAACACCGTACAAG, GTTGAACGGTGTTCACG, CTTGAACGTCGTTCAAG, CGTGAACACCGTTCAAC, CTTGTACGGTGTTCAAT, CTTGAACGGTGTTCAAC

Regulated gene orthologs, most conserved first:
- bioQ (Biotin repressor, TetR family): 4 of 4 genomes (RHA1_ro01044, RER_34890, nfa18310, ROP_07710)
- bioA (Adenosylmethionine-8-amino-7-oxononanoate aminotransferase (EC 2.6.1.62)): 4 of 4 genomes (RHA1_ro01055, RER_35050, nfa18180, ROP_07830)
- bioB (Biotin synthase (EC 2.8.1.6)): 4 of 4 genomes (RHA1_ro01043, RER_34880, nfa18320, ROP_07700)
- bioF (8-amino-7-oxononanoate synthase (EC 2.3.1.47)): 4 of 4 genomes (RHA1_ro01054, RER_35040, nfa18190, ROP_07820)
- bioD (Dethiobiotin synthetase (EC 6.3.3.3)): 4 of 4 genomes (RHA1_ro01053, RER_35030, nfa18200, ROP_07810)
- bioY (Substrate-specific component BioY of biotin ECF transporter): 2 of 4 genomes (RHA1_ro05255, ROP_53000)
- yhfT (Long-chain-fatty-acid--CoA ligase (EC 6.2.1.3)): 2 of 4 genomes (RHA1_ro05256, ROP_53010)
- yhfS (acetyl-CoA acetyltransferase): 2 of 4 genomes (RHA1_ro05257, ROP_53020)
- bioM (ATPase component BioM of energizing module of biotin ECF transporter): 2 of 4 genomes (RHA1_ro05258, ROP_53030)
- bioN (Transmembrane component BioN of energizing module of biotin ECF transporter): 2 of 4 genomes (RHA1_ro05259, ROP_53040)
